One subsystem of Pseudomonas aeruginosa PA14 (BioModels MODEL2205090001), a genome-scale metabolic model of Pseudomonas aeruginosa UCBPP-PA14: 6 reactions and 8 genes.
The model assigns no subsystems; reactions are grouped by the KEGG pathway of their KEGG reaction, so a group may be only a fragment of its pathway.

1. HHQ synthesis, EC 2.3.1.230, 6.2.1.32
   H+ + 3-Oxodecanoyl-[acyl-carrier protein] + Anthranilate ⇌ 2-heptyl-4-quinolone + H2O + CO2 + Acyl carrier protein  (cytosol)
   Genes: PA14_51430 and PA14_51420 and PA14_51410 and PA14_51390

2. N-(3-oxo-dodecanoyl)-L-homoserine lactone synthase, EC 2.3.1.184
   3-Oxododecanoyl-[acyl-carrier protein] + S-Adenosyl-L-methionine ⇌ N-(3-oxo-dodecanoyl)-L-homoserine lactone + H+ + Acyl carrier protein + 5-Methylthioadenosine  (cytosol)
   Genes: PA14_45940

3. 3-oxo-C12-homoserine lactone acylase, EC 3.5.1.97
   H2O + N-(3-oxo-dodecanoyl)-L-homoserine lactone ⇌ 3-Oxododecanoate + H+ + homoserine lactone  (cytosol)
   Genes: PA14_33820

4. C4-homoserine lactone acylase, EC 3.5.1.97
   H2O + N-Butyryl-L-homoserine lactone ⇌ homoserine lactone + H+ + Butyrate (n-C4:0)  (cytosol)
   Genes: PA14_33820

5. probable FAD-dependent monooxygenase, EC 1.14.13.182
   FADH2 + O2 + 2-heptyl-4-quinolone ⇌ FAD + H2O + 2-heptyl-3-hydroxy-4-quinolone  (cytosol)
   Genes: PA14_30630

6. N-butyryl-L-homoserine lactone synthase, EC 2.3.1.184
   Butyryl-ACP (n-C4:0ACP) + S-Adenosyl-L-methionine → N-Butyryl-L-homoserine lactone + H+ + Acyl carrier protein + 5-Methylthioadenosine  (cytosol)
   Genes: PA14_19130

Genes: PA14_51430, PA14_51420, PA14_51410, PA14_51390, PA14_30630, PA14_45940, PA14_19130, PA14_33820

Subsystem: Quorum sensing